ART4 (Homo sapiens): relations recorded in HumanCyc
Pathway Commons derived these pairs by rule from the database's reactions. Any PMIDs belong to those reactions, and may not test the pair.

ART4 catalyses a step that follows the step catalysed by ADPRH; KDM3A [PMID 16603237, 27337104]; KDM5C [PMID 27337104]; KDM6B [PMID 27337104]; PARK7 [PMID 25416785].
ART4 catalyses a step that precedes the step catalysed by ADPRH; NAMPT [PMID 16783377]; NNMT.
ART4 controls production of Protein-omega-N-(ADP-D-ribosyl)-L-arginine; nicotinamide.